Sulfite
KEGG compound C00094
Also called: Sulfurous acid

Properties:
- Formula: H2SO3
- Exact mass: 81.9725
- Mol weight: 82.08

Reactions:
- Sulfite + H2O + 2 Ferricytochrome c <=> Sulfate + 2 Ferrocytochrome c + 2 H+ (R00528, EC 1.8.2.1)
- Sulfite + Oxygen + H2O <=> Sulfate + Hydrogen peroxide (R00533, EC 1.8.3.1)
- Hydrogen sulfide + 3 NADP+ + 3 H2O <=> Sulfite + 3 NADPH + 3 H+ (R00858, EC 1.8.1.2)
- Hydrogen sulfide + 6 Oxidized ferredoxin + 3 H2O <=> Sulfite + 6 Reduced ferredoxin + 6 H+ (R00859, EC 1.8.7.1)
- Sulfite + Acceptor + AMP <=> Adenylyl sulfate + Reduced acceptor (R00860, EC 1.8.99.2)
- Protein-trisulfide + NAD+ + 3 H2O <=> Protein dithiol + Sulfite + NADH + H+ (R00861, EC 1.8.1.22)
- Sulfite + Sulfur <=> Thiosulfate (R00864)
- L-Cysteine + Sulfite <=> Hydrogen sulfide + L-Cysteate (R00901, EC 4.4.1.10)
- 4-Sulfobenzoate + Oxygen + NADH + H+ <=> 3,4-Dihydroxybenzoate + Sulfite + NAD+ (R01636, EC 1.14.12.8)
- Thiosulfate + 2 Glutathione + H+ <=> Sulfite + Glutathione disulfide + Hydrogen sulfide (R01875, EC 2.8.1.3)
- Thiosulfate + Cyanide ion <=> Sulfite + Thiocyanate (R01931, EC 2.8.1.1)
- Thioredoxin + 3'-Phosphoadenylyl sulfate <=> Thioredoxin disulfide + Sulfite + Adenosine 3',5'-bisphosphate (R02021, EC 1.8.4.8)
- O-Acetyl-L-homoserine + Thiosulfate + Thioredoxin + H+ <=> L-Homocysteine + Sulfite + Thioredoxin disulfide + Acetate (R02026)
- O-Acetyl-L-serine + Thiosulfate + Thioredoxin + H+ <=> L-Cysteine + Sulfite + Thioredoxin disulfide + Acetate (R04859, EC 2.5.1.47, 2.5.1.49)
- 3-Sulfinylpyruvate + H2O <=> Sulfite + Pyruvate (R04861)
- Thiosulfate + Dithioerythritol + H+ <=> Sulfite + Hydrogen sulfide + 4,5-cis-Dihydroxy-1,2-dithiacyclohexane (R05072, EC 2.8.1.5)
- Toluene-4-sulfonate + Oxygen + NADH + H+ <=> 4-Methylcatechol + Sulfite + NAD+ (R05294, EC 1.14.12.14, 1.14.12.-)
- Taurine + 2-Oxoglutarate + Oxygen <=> Sulfite + Aminoacetaldehyde + Succinate + CO2 (R05320, EC 1.14.11.17)
- Sulfoacetaldehyde + Orthophosphate <=> Acetyl phosphate + Sulfite (R05651, EC 2.3.3.15)
- AMP + Sulfite + Glutathione disulfide <=> Adenylyl sulfate + 2 Glutathione (R05717, EC 1.8.4.9)
- UDP-glucose + Sulfite <=> UDP-6-sulfoquinovose + H2O (R05775, EC 3.13.1.1)
- AMP + Sulfite + Thioredoxin disulfide <=> Adenylyl sulfate + Thioredoxin (R07176, EC 1.8.4.10)
- Alkanesulfonate + Reduced FMN + Oxygen <=> Aldehyde + FMN + Sulfite + H2O (R07210, EC 1.14.14.5)
- 2'-Hydroxybiphenyl-2-sulfinate + H2O <=> 2-Hydroxybiphenyl + Sulfite (R07311, EC 3.13.1.3)
- 4 Sulfur + 4 H2O + Oxygen <=> 2 Hydrogen sulfide + 2 Sulfite (R07365, EC 1.13.11.55)
- (2R)-O-Phospho-3-sulfolactate <=> Sulfite + Phosphoenolpyruvate (R07476, EC 4.4.1.19)
- 1,6-Naphthalenedisulfonic acid + Oxygen <=> 1,2-Dihydroxynaphthalene-6-sulfonate + Sulfite (R07682, EC 1.14.99.-)
- 2,6-Naphthalenedisulfonic acid + Oxygen <=> 1,2-Dihydroxynaphthalene-6-sulfonate + Sulfite (R07683, EC 1.14.99.-)
- 1-Naphthalenesulfonic acid + Oxygen <=> Naphthalene-1,2-diol + Sulfite (R07698, EC 1.14.99.-)
- 2-Naphthalenesulfonic acid + Oxygen <=> Naphthalene-1,2-diol + Sulfite (R07699, EC 1.14.99.-)
- 3-Sulfocatechol + Oxygen + H2O <=> 2-Hydroxymuconate + Sulfite (R07795, EC 1.13.11.2)
- AMP + Sulfite + FAD <=> Adenylyl sulfate + FADH2 (R08553, EC 1.8.99.2)
- S-Sulfanylglutathione + Oxygen + H2O <=> Glutathione + Sulfite (R08678, EC 1.13.11.18)
- Methanesulfonic acid + NADH + H+ + Oxygen <=> Formaldehyde + NAD+ + Sulfite + H2O (R09513, EC 1.14.13.111)
- O-Phospho-L-serine + Sulfite <=> L-Cysteate + Orthophosphate (R09530, EC 2.5.1.76)
- Sulfite + 3 NADH + 3 H+ <=> Hydrogen sulfide + 3 NAD+ + 3 H2O (R10146)
- Thiosulfate + Menaquinol <=> Sulfite + Hydrogen sulfide + Menaquinone (R10149, EC 1.8.5.5)
- Methanesulfonic acid + Reduced FMN + Oxygen <=> FMN + Sulfite + H2O + Formaldehyde (R10206, EC 1.14.14.34, 1.14.14.5)
- S-Sulfo-L-cysteine + Glutaredoxin <=> L-Cysteine + Sulfite + Glutaredoxin disulfide (R10409)
- Hydrogen sulfide + 3 Coenzyme F420 + 3 H2O <=> Sulfite + 3 Reduced coenzyme F420 (R10803, EC 1.8.98.3)
- 3-Sulfinopropanoyl-CoA + H2O <=> Propanoyl-CoA + Sulfite (R10974, EC 3.13.1.4)
- Sulfite + Quinone + H2O <=> Sulfate + Hydroquinone (R11487, EC 1.8.5.6)
- Sulfite + Hydrogen sulfide + Quinone <=> Thiosulfate + Hydroquinone (R11488, EC 1.8.5.5)
- Sulfite + Hydrogen sulfide + 2 Ferricytochrome c3 <=> Thiosulfate + 2 Ferrocytochrome c3 (R11606, EC 1.8.2.5)
- S-Sulfinatoglutathione + H2O <=> Glutathione + Sulfite (R11947, EC 1.13.11.18)
- 2-Hydroxyethanesulfonate <=> Acetaldehyde + Sulfite (R12763, EC 4.4.1.38)
- (2S)-2,3-Dihydroxypropane-1-sulfonate <=> Hydroxyacetone + Sulfite (R12764, EC 4.4.1.41)
- Sulfoquinovose + Reduced FMN + Oxygen <=> 6-Dehydro-D-glucose + FMN + Sulfite + H2O (R13017, EC 1.14.14.181)
- Alkanesulfonate + H2O + 2 Oxidized ferredoxin <=> Aldehyde + Sulfite + 2 Reduced ferredoxin (R13385, EC 1.97.1.13)
- Alkanesulfonate + 2 H2O + 4 Oxidized ferredoxin <=> Carboxylate + Sulfite + 4 Reduced ferredoxin + H+ (R13387, EC 1.97.1.13)
- [Protein]-S-sulfanyl-L-cysteine + 2 Protein N6-(lipoyl)lysine + 3 H2O <=> [Protein]-L-cysteine + 2 [Protein]-N6-[(R)-dihydrolipoyl]-L-lysine + Sulfite (R13542, EC 1.8.4.17)
- 6-Sulfo-alpha-D-quinovose + Reduced FMN + Oxygen <=> 6-Dehydro-D-glucose + FMN + Sulfite + H2O (R13569, EC 1.14.14.181)
- 6-Sulfo-beta-D-quinovose + Reduced FMN + Oxygen <=> 6-Dehydro-D-glucose + FMN + Sulfite + H2O (R13570, EC 1.14.14.181)

Pathways:
- Cysteine and methionine metabolism (map00270)
- Taurine and hypotaurine metabolism (map00430)
- Sulfoquinovose metabolism (map00566)
- Sulfur metabolism (map00920)
- Metabolic pathways (map01100)
- Microbial metabolism in diverse environments (map01120)
- Sulfur cycle (map01320)

Modules:
- Assimilatory sulfate reduction, sulfate => H2S (M00176)
- Dissimilatory sulfate reduction, sulfate => H2S (M00596)
- Assimilatory sulfate reduction, plants, sulfate => H2S (M00987)
- Sulfoquinovose degradation, sulfoquinovose => glucose (M01051)

Comment:
- Bisulfite (conjugate base)

Cross-references:
- PubChem: 3394
- ChEBI: 48854
- PDB-CCD: SO3[PDBj]
- J-GLOBAL: J54.364K
